Organism: Homo sapiens
Source: CORUM
Purification: anti tag coimmunoprecipitation
Reference: PMID 9694793

Subunits (3):
- HDAC1 (histone deacetylase 1): Histone deacetylase 1
- NCOR2 (nuclear receptor corepressor 2): Nuclear receptor corepressor 2
- RBPJ (recombination signal binding protein for immunoglobulin kappa J region): Recombining binding protein suppressor of hairless

Complex: CBF1-HDAC1-SMRT complex
CBF1 interacts with a corepressor complex containing HDAC1 and SMRT. Activation of Notch disrupts the formation of the repressor complex by competing of SMRT and Notch for binding with CBF1.
Functions: nucleus; DNA topological change; protein deacetylation; negative regulation of DNA-templated transcription; chromosome organization
